Occurrence, Cytoplasmic vacuolization (Bile duct cell) leads to Formation, Mallory body
Key event relationship 856, AOP-Wiki
Upstream event: Occurrence, Cytoplasmic vacuolization (Bile duct cell)
Downstream event: Formation, Mallory body

Part of:
- Phospholipase A2 (LPLA2) inhibitors leading to hepatotoxicity (AOP 130)